Curated chemical-gene interactions, Comparative Toxicogenomics Database
Organism: Rattus

The compound results in increased expression of protein:
- BAX, DNM1L, SQSTM1 (PMID 36209947)

The compound results in decreased expression of protein:
- MAP1LC3B, MFN2, OPA1 (PMID 36209947)

The compound results in increased cleavage of protein:
- CASP3 (PMID 36209947)

The compound results in decreased phosphorylation of protein:
- MAPK1 (PMID 36209947)

Effects on cell and tissue processes:
- the compound results in increased apoptotic process in response to mitochondrial fragmentation, in Myocytes, Cardiac (PMID 36209947)
- Sirolimus inhibits the reaction [the compound results in increased negative regulation of autophagy], in Myocytes, Cardiac (PMID 36209947)
- the compound results in increased negative regulation of autophagy, in Myocytes, Cardiac (PMID 36209947)
- 3-(2,4-dichloro-5-methoxyphenyl)-2-sulfanyl-4(3H)-quinazolinone inhibits the reaction [[the compound results in increased positive regulation of mitochondrial calcium ion concentration] which results in increased abundance of Calcium], in Myocytes, Cardiac (PMID 36209947)
- KN 93 inhibits the reaction [[the compound results in increased positive regulation of mitochondrial calcium ion concentration] which results in increased abundance of Calcium], in Myocytes, Cardiac (PMID 36209947)
- Sirolimus inhibits the reaction [[the compound results in increased positive regulation of mitochondrial calcium ion concentration] which results in increased abundance of Calcium], in Myocytes, Cardiac (PMID 36209947)
- [the compound results in increased positive regulation of mitochondrial calcium ion concentration] which results in increased abundance of Calcium, in Myocytes, Cardiac (PMID 36209947)
- 3-(2,4-dichloro-5-methoxyphenyl)-2-sulfanyl-4(3H)-quinazolinone inhibits the reaction [the compound results in increased positive regulation of reactive oxygen species biosynthetic process], in Myocytes, Cardiac (PMID 36209947)
- KN 93 inhibits the reaction [the compound results in increased positive regulation of reactive oxygen species biosynthetic process], in Myocytes, Cardiac (PMID 36209947)
- Sirolimus inhibits the reaction [the compound results in increased positive regulation of reactive oxygen species biosynthetic process], in Myocytes, Cardiac (PMID 36209947)
- the compound results in increased positive regulation of reactive oxygen species biosynthetic process, in Myocytes, Cardiac (PMID 36209947)

Compound: Sorafenib (MeSH D000077157)
